P2RY2-TMED2 complex
Homo sapiens, CORUM

p24A and p23 are specific cargo receptors of GPCRs and differentially control GPCR trafficking in the biosynthetic pathway, and thereby, p24A and p23 regulate GPCR signaling in astrocytes (PMID: 21219331).

Synonyms: P2Y2R-p24A complex
Functions: intracellular protein transport; G protein-coupled receptor signaling pathway; G protein-coupled purinergic nucleotide receptor signaling pathway; purinergic nucleotide receptor signaling pathway
Cell line: HEK293 complex
Purification: coimmunoprecipitation
Reference: PMID 21219331

Subunits (2):
- P2RY2 (purinergic receptor P2Y2): P2Y purinoceptor 2
- TMED2 (transmembrane p24 trafficking protein 2): Transmembrane emp24 domain-containing protein 2
